Curated chemical-gene interactions, Comparative Toxicogenomics Database
Organism: organism not stated

Effects on cell and tissue processes:
- the compound results in decreased spliceosomal complex assembly (PMID 25281741)

Compound: isoginkgetin (MeSH C452984)
